Reaction: N-acetyl-beta-neuraminate = aceneuramate
Mass and charge balanced.

The same reaction in each source database:
- KEGG: Aceneuramate <=> N-Acetyl-beta-neuraminate
- MetaCyc: aceneuramate <=> N-acetyl-beta-neuraminate
- Rhea: N-acetyl-beta-neuraminate = aceneuramate

Names: N-acetylneuraminate epimerase
EC numbers: 5.1.3.24 (N-acetylneuraminate epimerase)
Source identifiers: KEGG R12770, MetaCyc RXN0-7389, Rhea 67740
MetaNetX MNXR200974
